9-Hydroxy-2-nitrofluorene
KEGG compound C10924
Also called: 9-OHNF

Properties
* Formula: C13H9NO3
* Exact mass: 227.0582
* Mol weight: 227.2155

Cross-references
* CAS: 28149-15-7
* PubChem: 13107
* ChEBI: 2333
* NIKKAJI: J619.860K
